OR11H6: pathway-derived functional interactions
Reactome functional interaction network. Organism: Homo sapiens.

- OR11H6 is functionally linked, without direction, to [same complex, shared input] GNAL, GNB1, GNG13.